Compound: Multinoside A
KEGG compound C17563

Properties
  Formula: C27H30O16
  Exact mass: 610.1534
  Mol weight: 610.52

Classification
  Lipids > PK  Polyketides > PK12 Flavonoids > PK1211 Flavones and Flavonols
  Glycosides > O-glycosides > Flavonoid glycosides > Flavones and flavonols

Cross-references
  PubChem: 96023908
  ChEBI: 81186
  LIPIDMAPS: LMPK12112194
  KNApSAcK: C00005418
  NIKKAJI: J1.243.548G
